One subsystem of iAPECO1_1312, a genome-scale metabolic model of Escherichia coli APEC O1: 20 reactions and 5 genes.

reaction | equation | compartment | EC | gene rule | PMID
Deoxyribose transport via diffusion extracellular to periplasm | Deoxyribose [extracellular space] <=> Deoxyribose [periplasm] | several | - | APECO1_RS01370 or APECO1_RS07795 or APECO1_RS12365 | -
3 Phospho D glycerate transport via diffusion extracellular to periplasm | 3-Phospho-D-glycerate [extracellular space] <=> 3-Phospho-D-glycerate [periplasm] | several | - | APECO1_RS01370 or APECO1_RS07795 or APECO1_RS12365 | -
Salmochelin SX via diffusion extracellular to periplasm | Salmochelin-SX [extracellular space] <=> Salmochelin-SX [periplasm] | several | - | APECO1_RS01370 or APECO1_RS07795 or APECO1_RS12365 | -
Citrate transport via diffusion extracellular to periplasm | Isocitrate [extracellular space] <=> Isocitrate [periplasm] | several | - | APECO1_RS01370 or APECO1_RS07795 or APECO1_RS12365 | -
L cystine transport via diffusion extracellular to periplasm | L Cystine [extracellular space] <=> L Cystine [periplasm] | several | - | APECO1_RS01370 or APECO1_RS07795 or APECO1_RS12365 | -
Oxaloacetate transport via diffusion extracellular to periplasm | Oxaloacetate [extracellular space] <=> Oxaloacetate [periplasm] | several | 5.3.2.2 | APECO1_RS07795 or APECO1_RS01370 or APECO1_RS12365 | -
Tetrathionate transport via diffusion extracellular to periplasm | Tetrathionate [extracellular space] <=> Tetrathionate [periplasm] | several | - | APECO1_RS01370 or APECO1_RS07795 or APECO1_RS12365 | -
D Tagatose transport via diffusion extracellular to periplasm | D-Tagatose [extracellular space] <=> D-Tagatose [periplasm] | several | - | APECO1_RS01370 or APECO1_RS07795 or APECO1_RS12365 | -
Cisaconitat transport via diffusion extracellular to periplasm | Cis-Aconitate [extracellular space] <=> Cis-Aconitate [periplasm] | several | - | APECO1_RS01370 or APECO1_RS07795 or APECO1_RS12365 | -
Aminoimidazole riboside transport via diffusion extracellular to periplasm | Aminoimidazole-riboside [extracellular space] <=> Aminoimidazole-riboside [periplasm] | several | - | APECO1_RS01370 or APECO1_RS07795 or APECO1_RS12365 | -
AEP transport via diffusion extracellular to periplasm | 2-Aminoethylphosphonate [extracellular space] <=> 2-Aminoethylphosphonate [periplasm] | several | - | APECO1_RS01370 or APECO1_RS07795 or APECO1_RS12365 | -
D Glycerate 2 phosphate transport via diffusion extracellular to periplasm | D-Glycerate 2-phosphate [extracellular space] <=> D-Glycerate 2-phosphate [periplasm] | several | - | APECO1_RS01370 or APECO1_RS07795 or APECO1_RS12365 | -
Formamide transport via diffusion extracellular to periplasm | Formamide [extracellular space] <=> Formamide [periplasm] | several | - | APECO1_RS01370 or APECO1_RS07795 or APECO1_RS12365 | -
Cellobiose transport transport via diffusion extracellular to periplasm | Cellobiose [extracellular space] <=> Cellobiose [periplasm] | several | - | APECO1_RS01370 or APECO1_RS04760 or APECO1_RS07795 or APECO1_RS12365 | -
Cellobiose transport via permease | Cellobiose [periplasm] => Cellobiose [cytosol] | several | - | APECO1_RS08410 | -
Salicin transport transport via diffusion extracellular to periplasm | Salicin [extracellular space] <=> Salicin [periplasm] | several | - | APECO1_RS01370 or APECO1_RS04760 or APECO1_RS07795 or APECO1_RS12365 | -
Salicin transport via permease | Salicin [periplasm] => Salicin [cytosol] | several | - | APECO1_RS08410 | -
3 hydroxyphenylacetic acid transport via diffusion extracellular to periplasm | 3 Hydroxyphenylacetic acid [extracellular space] <=> 3 Hydroxyphenylacetic acid [periplasm] | several | - | APECO1_RS01370 or APECO1_RS04760 or APECO1_RS07795 or APECO1_RS12365 | -
Raffinose transport transport via diffusion extracellular to periplasm | Raffinose [extracellular space] <=> Raffinose [periplasm] | several | - | APECO1_RS01370 or APECO1_RS04760 or APECO1_RS07795 or APECO1_RS12365 | -
D Galactosamine transport transport via diffusion extracellular to periplasm | D Galactosamine [extracellular space] <=> D Galactosamine [periplasm] | several | - | APECO1_RS01370 or APECO1_RS04760 or APECO1_RS07795 or APECO1_RS12365 | -

Subsystem: Transport Outer Membrane Porin